Action of ncRNAs in CKD
Exploring the Therapeutic Significance of microRNAs and lncRNAs in Kidney Diseases. Luis Alberto Bravo-Vázquez, et al. Genes (Basel). 2024 Jan;15(1). PMC10815231, F3

Mechanisms of action of ncRNAs in CKD. (A) miR-30 expression is downregulated in the myocardium in the presence of CKD, causing cardiomyocyte hypertrophy by increasing calcineurin signaling. (B) Exosomes reduce renal fibrosis by delivering anti-let-7i-5p, inhibiting the EMT process and prompting the activation of the TSC1/mTOR signaling pathway. (C) miR-381-3p was associated with apoptosis and calcification due to the decrease of miR-381-3p and NFAT5 (target gene of miR-381-3p) in high phosphate-stimulated human aortic vascular smooth muscle cells (HA-VSMCs) and 5/6 subtotal nephrectomy (SNx) rat models

Automatic matches of the figure's words to Homo sapiens gene names (unchecked): TSC1, NFAT5, MTOR
